CD44-mediated downstream signaling pathways
The biology and role of CD44 in cancer progression: therapeutic implications. Chen Chen, et al. J Hematol Oncol. 2018;11:64. PMC5946470, F4

CD44-mediated downstream signaling pathways. CD44s and CD44v6 are shown as representative CD44 isoforms that mediate specific downstream signaling pathways. CD44v6 can recruite ezrin/radixin/moesin (ERM) proteins that promote cytosketal changes and that may interact with VEGFR contributing angiogenesis, cancer cell division, and proliferation. CD44v can act as a coreceptor for the receptor tyrosine kinase c-Met to promote cancer cell invasion. CD44s can change cytoskeleton structure mediating Snail/β-catenin translocation to the nucleus promoting transcrition of the matrix metalloproteinases (MMP) family or urokinase-type plasminogen activator (uPA) expression causing an increase in cancer cell invasion. CD44s can also enhance activation of the PI3K/AKT pathway contributing to cancer cell invasion and proliferation. CD44 modulates Src/MAPK signaling pathway leading to cancer cell division and proliferation. CD44 also causes Hypoxia-inducible factor 1α (HIF1α) binding to nuclear DNA to increase glycolysis, in turn rendering a metabolic shift in cancer cells

Possible Homo sapiens genes, matched automatically to the figure's text: HGF, SRC, MMP14, MMP9, LDHA, HIF1A, CTNNB1, RAC1
